IC-asc-C9-AMP (cpd39245) in ModelSEED biochemistry

formula C34H44N6O13P, charge -1; SMILES C[C@H](CCCCCCC(=O)OP(=O)([O-])OC[C@H]1O[C@@H](n2cnc3c(N)ncnc32)[C@H](O)[C@@H]1O)O[C@@H]1O[C@@H](C)[C@H](OC(=O)c2c[nH]c3ccccc23)C[C@H]1O; InChIKey PLRIDSQINZKIPR-NVBWPLLWSA-M

ChEBI 166983

Formed in:
- ATP + H+ + IC-asc-C9 <=> PPi + IC-asc-C9-AMP (rxn56056)
Consumed in:
- CoA + IC-asc-C9-AMP <=> AMP + H+ + IC-asc-C9-CoA (rxn56057)